Organism: Homo sapiens

Complexes listed under this subunit:
[this subunit] x2 [PDB; PDB:5erd]
DSC2 x7, [this subunit] x7 [PDB; PDB:7a7d]

Subunit: DSG2